Reaction: Diacylglycerol(plasmodium,C18:0,C16:0) [side 1] = Diacylglycerol(plasmodium,C18:0,C16:0) [side 2]
Mass and charge balanced. Transport between compartments.
Compounds:
- Diacylglycerol(plasmodium,C18:0,C16:0) (MNXM1092768; biggM:dag_pf_18_0_16_0)

The same reaction in each source database:
- BiGG: Diacylglycerol(plasmodium,C18:0,C16:0) [Golgi] = Diacylglycerol(plasmodium,C18:0,C16:0) [cytosol]

Names: Dagpf180160tg

Source identifiers: BiGG dag_pf_18_0_16_0tg
MetaNetX MNXR163306
